MNXR181280: alcohol dehydrogenase [NAD(P)+]

Reaction: (1R,5S)-carveol (MNXM1371223) + NADP(+) (MNXM5) = (R)-(+)-citronellal (MNXM5387) + NADPH (MNXM738702)
Not balanced or not checked.
EC numbers: 1.1.1.71 (alcohol dehydrogenase [NAD(P)(+)])

The same reaction in each source database:
- ModelSEED rxn35945 (alcohol dehydrogenase [NAD(P)+]; ALCOHOL-DEHYDROGENASE-NADP+-RXN.c.metaexp.CPD-12885_CPD-260_NADP_NADPH; alcohol dehydrogenase [NAD(P)]; alcohol:NAD(P)+ oxidoreductase; aldehyde reductase (NADPH/NADH); retinal reductase): NADP + 3 H+ + (+)-trans-Carveol = NADPH + (R)-(+)-Citronellal
